# AKAP8 (A-kinase anchoring protein 8)

Organism: Homo sapiens
Source: CollecTRI2
Regulator class: DNA-binding transcription factor
Content: signed links from curated resources and from text mining of abstracts (ExTRI2); counts in brackets are statements of an increase or a decrease

Activated targets (9):
- AKT1 (AKT serine/threonine kinase 1): ExTRI2; PMID 33716104
- CCND2 (cyclin D2): ExTRI2; PMID 33716104
- CCND3 (cyclin D3): ExTRI2; PMID 33716104
- CCNE1 (cyclin E1): ExTRI2; PMID 27158371
- CDK2 (cyclin dependent kinase 2): ExTRI2; PMID 32338437
- CYP19A1 (cytochrome P450 family 19 subfamily A member 1): ExTRI2; PMID 29397057
- MCM2 (minichromosome maintenance complex component 2): ExTRI2 (2 up, 0 down); PMID 12740381
- MYC (MYC proto-oncogene, bHLH transcription factor): ExTRI2; PMID 16866877
- PTGS2 (prostaglandin-endoperoxide synthase 2): ExTRI2 (4 up, 0 down); PMID 29162743

Repressed targets (3):
- CCNE2 (cyclin E2): ExTRI2; PMID 27158371
- HNRNPM (heterogeneous nuclear ribonucleoprotein M): ExTRI2; PMID 31980632
- TNF (tumor necrosis factor): ExTRI2 (0 up, 2 down); PMID 19531803, 21247892

Targets with no sign in the literature, given a positive sign by the database's default rules (2):
- CCNL2 (cyclin L2): ExTRI2; PMID 32338437
- CLSTN1 (calsyntenin 1): ExTRI2; PMID 31980632
